Interactions between key miRNAs (miR-122, miR-145, miR-221, miR-483-3p, miR-519d, miR-1228) and the p53 pathway, including its regulators (MDM2, PTEN, cyclin G1)
Dysregulation of MicroRNAs in Hepatocellular Carcinoma: Targeting Oncogenic Signaling Pathways for Innovative Therapies. Yusra Zarlashat, et al. Int J Mol Sci. 2025 Sep;26(17). PMC12428066, F3

Interactions between key miRNAs (miR-122, miR-145, miR-221, miR-483-3p, miR-519d, miR-1228) and the p53 pathway, including its regulators (MDM2, PTEN, cyclin G1). The figure illustrates their roles in apoptosis, cell-cycle control, and viral modulation (HBV/HCV), showing how miRNAs either suppress or enhance p53 activity. Green arrows indicate gene induction or protein activation, whereas red lines denote gene repression or protein inhibition. BMF—B-cell lymphoma 2 modifying factor; HBV—hepatitis B virus; HCV—hepatitis C virus; MDM2—murine double minute 2; miR—microRNA; p21—cyclin-dependent kinase inhibitor 1A; p53—tumor protein p53; PTEN—phosphatase and tensin homolog; PUMA—p53 upregulated modulator of apoptosis

Possible Homo sapiens genes, matched automatically to the figure's text: MDM2, BMF, PTEN, CCNG1
